A compound

[Properties]
* Formula: C19H19N5O6
* Exact mass: 413.1335
* Mol weight: 413.38

[Reactions]
* S-Adenosyl-L-methionine + 3-[(1-Carboxyvinyl)oxy]benzoate + H2O <=> this compound + L-Methionine + HCO3- (R10667, EC 2.5.1.120)
* this compound + H2O <=> Dehypoxanthine futalosine + Adenine (R10668, EC 3.2.2.30)
* this compound + H2O <=> Futalosine + Ammonia (R10695, EC 3.5.4.40)

[Pathways]
* Ubiquinone and other terpenoid-quinone biosynthesis (map00130)
* Metabolic pathways (map01100)
* Biosynthesis of secondary metabolites (map01110)
* Biosynthesis of cofactors (map01240)

[Modules]
* Menaquinone biosynthesis, futalosine pathway (M00930)
* Menaquinone biosynthesis, modified futalosine pathway (M00931)

The compound described above: 6-Amino-6-deoxyfutalosine
KEGG compound C20773

[Cross-references]
* PubChem: 254741240
* PDB-CCD: V47[PDBj]
